Enzyme: 5-dehydro-2-deoxygluconokinase
EC 2.7.1.92
Class: Transferases > Transferring phosphorus-containing groups > Phosphotransferases with an alcohol group as acceptor
Systematic name: ATP:5-dehydro-2-deoxy-D-gluconate 6-phosphotransferase
Also called: 5-keto-2-deoxygluconokinase; 5-keto-2-deoxyglucono kinase (phosphorylating); DKH kinase

[Reaction]
  ATP + 5-dehydro-2-deoxy-D-gluconate = ADP + 6-phospho-5-dehydro-2-deoxy-D-gluconate

[Reactions in KEGG]
  2-Deoxy-5-keto-D-gluconic acid + ATP <=> 2-Deoxy-5-keto-D-gluconic acid 6-phosphate + ADP (R05661)

[Substrates]
  ATP; 5-dehydro-2-deoxy-D-gluconate

[Products]
  ADP; 6-phospho-5-dehydro-2-deoxy-D-gluconate

[Pathways]
  Inositol phosphate metabolism (map00562)
  Metabolic pathways (map01100)
  Microbial metabolism in diverse environments (map01120)

[Orthologs]
  5-dehydro-2-deoxygluconokinase (iolC, K03338)

[History]
  EC 2.7.1.92 created 1976

[References]
  Anderson WA and Magasanik B. The pathway of myo-inositol degradation in Aerobacter aerogenes. Conversion of 2-deoxy-5-keto-D-gluconic acid to glycolytic intermediates. J Biol Chem 246:5662-75 (1971) PMID:4328832
